Enkephalin, Ala(2)-MePhe(4)-Gly(5)-
Rattus norvegicus, Comparative Toxicogenomics Database, MeSH D020875

Enkephalin, Ala(2)-MePhe(4)-Gly(5)- binds to protein:
- Oprd1, Oprk1 (PMID 7562497)
- Oprm1 (PMID 10891866)

Interactions in context:
- [1,3-dipropyl-8-(2-amino-4-chlorophenyl)xanthine binds to and results in decreased activity of ADORA1 protein] which results in decreased susceptibility to Enkephalin, Ala(2)-MePhe(4)-Gly(5)- (PMID 8987795)
- ADRA2C results in increased susceptibility to Enkephalin, Ala(2)-MePhe(4)-Gly(5)- (PMID 8987795)
- Enkephalin, Ala(2)-MePhe(4)-Gly(5)- inhibits the reaction [Capsaicin results in increased secretion of CALCA protein] (PMID 26762784)
- Enkephalin, Ala(2)-MePhe(4)-Gly(5)- inhibits the reaction [Potassium Chloride results in increased secretion of CALCA protein] (PMID 27030709)
- Naloxone inhibits the reaction [Enkephalin, Ala(2)-MePhe(4)-Gly(5)- inhibits the reaction [Potassium Chloride results in increased secretion of CALCA protein]] (PMID 27030709)
- Magnesium promotes the reaction [Enkephalin, Ala(2)-MePhe(4)-Gly(5)- binds to OPRD1 protein] (PMID 2162496)
- Manganese promotes the reaction [Enkephalin, Ala(2)-MePhe(4)-Gly(5)- binds to OPRD1 protein] (PMID 2162496)
- Zinc inhibits the reaction [Magnesium promotes the reaction [Enkephalin, Ala(2)-MePhe(4)-Gly(5)- binds to OPRD1 protein]] (PMID 2162496)
- Zinc inhibits the reaction [Manganese promotes the reaction [Enkephalin, Ala(2)-MePhe(4)-Gly(5)- binds to OPRD1 protein]] (PMID 2162496)
- Magnesium promotes the reaction [Enkephalin, Ala(2)-MePhe(4)-Gly(5)- binds to OPRK1 protein] (PMID 2162496)
- Manganese promotes the reaction [Enkephalin, Ala(2)-MePhe(4)-Gly(5)- binds to OPRK1 protein] (PMID 2162496)
- 14-benzyloxy-4,5-epoxy-3-hydroxy-17-methylmorphinan-6-one inhibits the reaction [Enkephalin, Ala(2)-MePhe(4)-Gly(5)- binds to OPRM1 protein] (PMID 15857143)
- 14-methoxymetopon inhibits the reaction [Enkephalin, Ala(2)-MePhe(4)-Gly(5)- binds to OPRM1 protein] (PMID 15857143, 19800397)
- 14-O-methyloxymorphone inhibits the reaction [Enkephalin, Ala(2)-MePhe(4)-Gly(5)- binds to OPRM1 protein] (PMID 15857143, 19800397)
- Cadmium inhibits the reaction [Enkephalin, Ala(2)-MePhe(4)-Gly(5)- binds to OPRM1 protein] (PMID 2162496)
- Cannabidiol promotes the reaction [Naloxone inhibits the reaction [Enkephalin, Ala(2)-MePhe(4)-Gly(5)- binds to and results in increased activity of OPRM1 protein]] (PMID 16489449)
- Copper inhibits the reaction [Enkephalin, Ala(2)-MePhe(4)-Gly(5)- binds to OPRM1 protein] (PMID 2162496)
- CTAP octapeptide inhibits the reaction [[Enkephalin, Ala(2)-MePhe(4)-Gly(5)- binds to and results in increased activity of OPRM1 protein] which results in increased susceptibility to Cocaine] (PMID 19279569)
- Dronabinol promotes the reaction [Naloxone inhibits the reaction [Enkephalin, Ala(2)-MePhe(4)-Gly(5)- binds to and results in increased activity of OPRM1 protein]] (PMID 16489449)
- Enkephalin, Ala(2)-MePhe(4)-Gly(5)- binds to and results in increased activity of OPRM1 protein (PMID 1528399, 16489449)
- [Enkephalin, Ala(2)-MePhe(4)-Gly(5)- binds to and results in increased activity of OPRM1 protein] which results in increased susceptibility to Cocaine (PMID 19279569)
- [lead acetate results in increased abundance of Lead] promotes the reaction [Enkephalin, Ala(2)-MePhe(4)-Gly(5)- binds to OPRM1 protein] (PMID 33248188)
- Magnesium promotes the reaction [Enkephalin, Ala(2)-MePhe(4)-Gly(5)- binds to OPRM1 protein] (PMID 2162496)
- Manganese promotes the reaction [Enkephalin, Ala(2)-MePhe(4)-Gly(5)- binds to OPRM1 protein] (PMID 2162496)
- Mercury inhibits the reaction [Enkephalin, Ala(2)-MePhe(4)-Gly(5)- binds to OPRM1 protein] (PMID 2162496)
- Morphine affects the reaction [Enkephalin, Ala(2)-MePhe(4)-Gly(5)- binds to OPRM1 protein] (PMID 19800397)
- [Naloxone binds to and results in decreased activity of OPRM1 protein] which results in decreased susceptibility to Enkephalin, Ala(2)-MePhe(4)-Gly(5)- (PMID 8987795)
- Naloxone inhibits the reaction [Enkephalin, Ala(2)-MePhe(4)-Gly(5)- binds to and results in increased activity of OPRM1 protein] (PMID 16489449)
- OPRM1 results in increased susceptibility to Enkephalin, Ala(2)-MePhe(4)-Gly(5)- (PMID 8987795)
- Oxymorphone affects the reaction [Enkephalin, Ala(2)-MePhe(4)-Gly(5)- binds to OPRM1 protein] (PMID 19800397)
- Zinc inhibits the reaction [Enkephalin, Ala(2)-MePhe(4)-Gly(5)- binds to OPRM1 protein] (PMID 2162496)
- Zinc inhibits the reaction [Magnesium promotes the reaction [Enkephalin, Ala(2)-MePhe(4)-Gly(5)- binds to OPRM1 protein]] (PMID 2162496)
- Zinc inhibits the reaction [Manganese promotes the reaction [Enkephalin, Ala(2)-MePhe(4)-Gly(5)- binds to OPRM1 protein]] (PMID 2162496)

Effects on cell and tissue processes:
- [Enkephalin, Ala(2)-MePhe(4)-Gly(5)- binds to and results in increased activity of OPRM1 protein] inhibits the reaction [Norepinephrine results in increased excitatory postsynaptic potential], in Prefrontal Cortex, Pyramidal Cells (PMID 10078993)
- Enkephalin, Ala(2)-MePhe(4)-Gly(5)- results in decreased excitatory postsynaptic potential, in Substantia Gelatinosa, Neurons (PMID 12130717)
- Enkephalin, Ala(2)-MePhe(4)-Gly(5)- results in decreased inhibitory postsynaptic potential, in Substantia Gelatinosa, Neurons (PMID 12130717)
- Enkephalin, Ala(2)-MePhe(4)-Gly(5)- results in increased monoatomic ion transport, in Substantia Gelatinosa, Neurons (PMID 12130717)
- Enkephalin, Ala(2)-MePhe(4)-Gly(5)- results in decreased regulation of blood pressure, in Medulla Oblongata, Arteries (PMID 8981066)
- Enkephalin, Ala(2)-MePhe(4)-Gly(5)- results in decreased regulation of blood pressure, in Paraventricular Hypothalamic Nucleus, Arteries (PMID 8981066)
- Naloxone inhibits the reaction [Enkephalin, Ala(2)-MePhe(4)-Gly(5)- results in decreased regulation of blood pressure], in Medulla Oblongata, Arteries (PMID 8981066)
- Naloxone inhibits the reaction [Enkephalin, Ala(2)-MePhe(4)-Gly(5)- results in decreased regulation of blood pressure], in Paraventricular Hypothalamic Nucleus, Arteries (PMID 8981066)
- Enkephalin, Ala(2)-MePhe(4)-Gly(5)- results in decreased regulation of heart rate, in Heart (PMID 8981066)
- Naloxone inhibits the reaction [Enkephalin, Ala(2)-MePhe(4)-Gly(5)- results in decreased regulation of heart rate], in Heart (PMID 8981066)
- Enkephalin, Ala(2)-MePhe(4)-Gly(5)- affects regulation of membrane potential, in Brain, Neurons (PMID 2850064)
- Naloxone inhibits the reaction [Enkephalin, Ala(2)-MePhe(4)-Gly(5)- affects regulation of membrane potential], in Brain, Neurons (PMID 2850064)
